Emerging role of autophagy in kidney function, diseases and aging
Emerging role of autophagy in kidney function, diseases and aging. Tobias B. Huber, et al. Autophagy. 2012 Jul 1;8(7):1009-1031. PMC3429540

Figure 1. MTOR signaling pathway. (A) Two MTOR complexes (MTORC1 and MTORC2) are stimulated by multiple extra- and intracellular factors. MTORC1 activates translation and cell growth, whereas it inhibits autophagy. (B) Amino acids activate RRAG small GTPases thereby recruiting MTORC1 to the lysosomes where MTORC1 is activated by the RHEB small GTPase.

Possible Homo sapiens genes, matched automatically to the figure's text: MAPK1, MAPK3, AKT1, RRAGA, RRAGC, TSC2, TSC1, RHEB, FKBP1A, EIF4EBP1
